Pathway figure: Possible role of MAPK pathway in ROS-induced keratinocyte damage
Paper: Role of MAPK Pathways in the Pathogenesis of Vitiligo. Yuexi Liu, et al. Curr Issues Mol Biol. 2026 Jun;48(6). PMC13297630, F3

Caption: Possible role of MAPK pathway in ROS-induced keratinocyte damage. Under oxidative stress, activation of ERK1/2 promotes survival, while p38 and JNK have proapoptotic effects. EGFR, epidermal growth factor receptor; ASK, apoptosis signal–regulating kinase; NF-kB, nuclear factor kappa B. Created in BioRender. Liu, C. (2026) https://BioRender.com/lk8houe
